# ZNF396
Organism: Homo sapiens
Identifier: Q96N95
Protein name: Zinc finger protein 396

Regulation collected from pathway and interaction resources:
- Signalling regulators without a cited paper, each activates ZNF396: CLK1, CSNK1G1, GRK2, MYLK2, PAK1 [Wang]
- Binding partners, no direction known: SCAND1 [HINT, HuRI, IntAct; PMID 33961781, 32296183]; ZNF24 [HINT, HuRI, IntAct; PMID 33961781, 32296183]; ZNF446 [HINT, HuRI; PMID 33961781]

Intercellular roles and location: intracellular